# Pegenzileukin (USAN/INN)
KEGG drug D12625

Properties
- Formula: C694H1121N181O205S6
- Exact mass: 15463.1182
- Mol weight: 15472.82
- Type: Peptide
- Sequence: PTSSSTKKTQ LQLEHLLLDL QMILNGINNY KNPKLTRMLT FKFYMPKKAT ELKHLQCLEE ELKXLEEVLN LAQSKNFHLR PRDLISNINV IVLELKGSET TFMCEYADET ATIVEFLNRW ITFSQSIIST LT (Disulfide bridge: 57-104)

Efficacy
- Antineoplastic

Targets
- IL2

Pathways of the targets
- Cytokine-cytokine receptor interaction (hsa04060)
- JAK-STAT signaling pathway (hsa04630)
- T cell receptor signaling pathway (hsa04660)
- Pathways in cancer (hsa05200)

Classification
- Target-based classification of drugs > Signaling molecules and receptors > Cytokines > Interleukins > IL2

Cross-references
- CAS: 2573074-47-0
- PubChem: 497621038
